Organism: Homo sapiens

Ligands in cell-cell communication lists:
1. SERPINA7 (Thyroxine-binding globulin): listed by Baccin 2019 (via LIANA), CellTalkDB, Cellinker (via LIANA), LIANA consensus, LRdb, OmniPath ligrecextra, Ramilowski 2015, iTALK; literature supported; PMID 26198319, 32196115, 12871948
2. Liothyronine: listed by MEBOCOST; metabolite transporter
3. Thyroxine: listed by MEBOCOST; metabolite transporter

Receptor: SLC16A2
Protein name: Monocarboxylate transporter 8